Ofcc1 (MGI:MGI:2658851)
GO-CAM causal activity model. Organism: Mus musculus.

Annotated activities:
- Ofcc1 has no recorded biological process [no data found: GO_REF:0000015]
- Ofcc1 has no recorded molecular function [no data found: GO_REF:0000015]
Other statements:
- Ofcc1 (located in cytoplasm) [direct assay: PMID 19766735]
- Ofcc1 (located in cytoplasm) [direct assay: PMID 22242126]
- Ofcc1 (located in cytosol) [direct assay: PMID 19766735]
- Ofcc1 (located in endoplasmic reticulum) [direct assay: PMID 19766735]
- Ofcc1 (located in microtubule cytoskeleton) [direct assay: PMID 1339452]
- Ofcc1 (located in perinuclear region of cytoplasm) [direct assay: PMID 19766735]